Regulon: YxeR regulon
Organism: Lactobacillus johnsonii NCC 533
Source: RegPrecise 3
Regulator type: Transcription factor
Regulation mode: repressor
Size: 3 genes in 1 operons
Method: comparative genomics reconstruction; positions are relative to the first gene's start codon
Biological process: Antibiotic resistance
Regulator family: TetR
Regulator locus tag: LJ0539
Regulog: YxeR - Lactobacillaceae

Regulated operons:
Operon yxeR-yxeA-yxeB
  Sites: ATGTTGACACGGTGTCACTTT at -75 (score 4.2); AAAGTGACACAGTGTCACAAG at -31 (score 5)
  yxeR (LJ0539): Predicted antibiotic resistance transcriptional reguator, TetR family
  yxeA (LJ0540): Predicted antimicrobial peptide transporter, permease protein
  yxeB (LJ0541): Predicted antimicrobial peptide transporter, ATP-binding protein
